Reaction: L-galactono-1,4-lactone (MNXM1105119) + 2 5-methylphenazinium methyl sulfate (MNXM38233) = 2 Reduced phenazine methosulfate (MNXM168999) + L-ascorbate (MNXM727871)
Not balanced or not checked.

The same reaction in each source database:
- SABIO-RK: L-Galactono-1,4-lactone + 2 Phenazine methosulfate = L-Ascorbate + 2 Reduced phenazine methosulfate

Names: L-galactonolactone dehydrogenase
EC numbers: 1.3.2.3 (L-galactonolactone dehydrogenase)
Source identifiers: SABIO-RK 12318
MetaNetX MNXR141531
